Putative type II secretion system protein L (gspL, b3333, UniProt P45763)

Organism: Escherichia coli K-12 MG1655
General function: protein transporter activity
Specific function: Involved in a type II secretion system (T2SS, formerly general secretion pathway, GSP) for the export of proteins.

Pathways:
Operon: General Secretory pathway (PW000992)

Gene Ontology:
Function: Gram-negative-bacterium-type cell wall; integral component of membrane; plasma membrane; protein transporter activity